# (Araf)1 (GlcN)3 (LAra4N)1 (P)2
KEGG glycan G12178

Properties
* Mass: 924.7
* Composition: (Araf)1 (GlcN)3 (LAra4N)1 (P)2
